Signal pathway simulation of OPG regulating proliferation and migration of endothelial progenitor cells
Osteoprotegerin (OPG) Promotes Recruitment of Endothelial Progenitor Cells (EPCs) via CXCR4 Signaling Pathway to Improve Bone Defect Repair. Rongfeng Zhang, et al. Med Sci Monit. 2019;25:5572-5579. PMC6681686, F5

The signal pathway simulation of OPG regulating proliferation and migration of endothelial progenitor cells.
